Paclitaxel (cpd04580) in ModelSEED biochemistry

formula C47H51NO14, charge 0, mass 853.0; SMILES CC(=O)O[C@H]1C(=O)[C@@]2(C)[C@H]([C@H](OC(=O)c3ccccc3)[C@]3(O)C[C@H](OC(=O)[C@H](O)[C@@H](NC(=O)c4ccccc4)c4ccccc4)C(C)=C1C3(C)C)[C@]1(OC(C)=O)CO[C@@H]1C[C@@H]2O; InChIKey RCINICONZNJXQF-MZXODVADSA-N

Synonyms: (2aR-(2aalpha,4beta,4abeta,6beta,9alpha(alpha R*,betaS*),11alpha,12alpha,12balpha))-beta-(Benzoylamino)-alpha-hydroxybenzenepropanoic acid 6,12b-bis(acetyloxy)-12-(benzoyloxy)-2a,3,4,4a,5,6,9,10,11,12,12a,12b-dodecahydro-4,11-dihydroxy-4a,8,13,13-tetramethyl-5-oxo-7,11-methano-1H-cyclodeca(3,4)benz(1,2-b)oxet-9-yl ester; 4alpha,10beta-bis(acetyloxy)-13alpha-[(2S,3S)-3-benzamido-2-hydroxy-3-phenylpropanoyloxy]-1,7beta-dihydroxy-9-oxo-5beta,20-epoxytax-11-en-2alpha-yl benzoate; 5beta,20-Epoxy-1,2-alpha,4,7beta,10beta,13alpha-hexahydroxytax-11-en-9-one 4,10-diacetate 2-benzoate 13-ester with (2R,3S)-N-benzoyl-3-phenylisoserine; TAXOL; Taxol A; taxol

KEGG C07394; MetaCyc CPD-8718; ChEBI 45863; BiGG taxol

Formed in:
- Benzoyl-CoA + 3'-N-Debenzoyltaxol <=> CoA + H+ + Paclitaxel (rxn12020, EC 2.3.1.-)
- Taxa-4(20),11(12)-dien-5alpha,13alpha-diol => Paclitaxel (rxn25199)
Consumed in:
- Paclitaxel => Baccatin III (rxn04193)
- Paclitaxel => 3'-N-Debenzoyltaxol (rxn11707, EC 2.3.1.-)